Organism: Salinibacter ruber (strain DSM 13855 / M31)

Sub-pathway: malonyl-CoA from acetyl-CoA
Step 1 of 1: Acetyl-coenzyme A carboxylase carboxyl transferase subunit beta, gene accD (SRU_1155), UniProt Q2S3F0, EC 2.1.3.15
  N(6)-carboxybiotinyl-L-lysyl-[protein] + acetyl-CoA = N(6)-biotinyl-L-lysyl-[protein] + malonyl-CoA [RHEA:54728]
  Location: Cytoplasm
  Function: Component of the acetyl coenzyme A carboxylase (ACC) complex. Biotin carboxylase (BC) catalyzes the carboxylation of biotin on its carrier protein (BCCP) and then the CO(2) group is transferred by the transcarboxylase to acetyl-CoA to form malonyl-CoA.
  Evidence for the pathway: by sequence model

Pathway: malonyl-CoA biosynthesis (lipid metabolism) in Salinibacter ruber (strain DSM 13855 / M31).
